Organism: Drosophila melanogaster

Ligands in cell-cell communication lists:
- Gpa2: listed by FlyPhoneDB, FlyPhoneDB2; other; high rank; annotation
- Gpb5: listed by FlyPhoneDB, FlyPhoneDB2; other; high rank; annotation
- Galphai (G protein alpha i subunit): listed by FlyPhoneDB2; other; moderate rank; prediction
- Galphas (G protein alpha s subunit): listed by FlyPhoneDB2; other; moderate rank; prediction

Receptor: Lgr1